Data on one enzyme class from the literature (BRENDA)
Reaction: This enzyme specifically removes a 15-amino acid peptide from the C-terminus of the precursor of the large subunit of hydrogenase 2 [UniProt: P0ACE0] in Escherichia coli

Natural substrates and products:
- precursor of the large subunit of hydrogenase 2 + H2O -> large subunit of hydrogenase 2 + propeptide of hydrogenase 2 (the maturation of [NiFe] hydrogenases includes formation of the nickel metallocenter, proteolytic processing of the metal center carrying large subunit, and its assembling with other hydrogenase subunits. The hydrogenase maturating enzyme HYBD specifically cleaves off a 15 amino acid peptide from the C terminus of the precursor of the large subunit of hydrogenase 2 (UniProt: P0ACE0)); Escherichia coli [Fritsche 1999]

Substrates and products:
- a construct in which the C-terminal extension from the large subunit of the hydrogenase 2 is fused to the mature part of the large subunit of hydrogenase 3 is neither processed by HybD nor by HycI (the endopeptidase specific for the large subunit of hydrogenase 3); Escherichia coli [Theodoratou 2000a]
- precursor of the large subunit of hydrogenase 2 + H2O -> ?; Escherichia coli [Theodoratou 2000b]
- precursor of the large subunit of hydrogenase 2 + H2O -> large subunit of hydrogenase 2 + propeptide of hydrogenase 2 (specifically cleaves off a 15 amino acid peptide from the C terminus of the precursor of the large subunit of hydrogenase 2 (UniProt: P0ACE0)); Escherichia coli [Fritsche 1999]

Metals and ions:
- a cadmium ion from the crystallization buffer binds to the proposed nickel-binding site and is penta-coordinated by Glu16, Asp62, His93, and a water molecule in a pseudo-tetragonal arrangement. HYBD is topologically related to members of the metzincins superfamily of zinc endoproteinases, sharing the central beta-sheet and three helices. In contrast to the metzincins, the metal-binding site of HYBD is localized at the C-terminal end of the beta-sheet; Escherichia coli [Fritsche 1999]

Molecular weight:
- 17500 Da (calculated from nucleotide sequence); Escherichia coli [Menon 1994]

Crystal structure:
- crystals of HYBD are grown at 20°C by vapor-diffusion using the hanging drop method. Crystal structure of HYBD at 2.2 A resolution. It consists of a twisted five-stranded beta-sheetsurrounded by four and three helices, respectively, on each side. A cadmium ion from the crystallization buffer binds to the proposed nickel-binding site and is penta-coordinated by Glu16, Asp62, His93, and a water molecule in a pseudo-tetragonal arrangement. HYBD is topologically related to members of the metzincins superfamily of zinc endoproteinases, sharing the central beta-sheet and three helices. In contrast to the metzincins, the metal-binding site of HYBD is localized at the C-terminal end of the beta-sheet; Escherichia coli [Fritsche 1999]

Cloning:
- expression in Escherichia coli BL21 (DE3); Escherichia coli [Fritsche 1999]

Purification:
- purified endopeptidases HycD is devoid of metal; Escherichia coli [Theodoratou 2000b]

Enzyme: EC 3.4.23.B20: HycD peptidase.
Class: Hydrolases > Acting on peptide bonds (peptidases) > Aspartic endopeptidases
Synonyms: endopeptidase of the hydrogenase 2 operon, HYBD, hydrogenase maturating endopeptidase HYBD, HypD
Protein:
- hybD (P37182); Escherichia coli [Theodoratou 2000a, Theodoratou 2000b, Menon 1994]
- hybD (P37182) (MC4100); Escherichia coli [Fritsche 1999]
Names used:
- endopeptidase of the hydrogenase 2 operon; Escherichia coli [Fritsche 1999]
- HYBD; Escherichia coli [Theodoratou 2000a, Theodoratou 2000b, Menon 1994, Fritsche 1999]
- hydrogenase maturating endopeptidase HYBD; Escherichia coli [Fritsche 1999]

References:
[Theodoratou 2000a] Theodoratou, E.; Paschos, A.; Mintz-Weber, S.; Bock, A. Analysis of the cleavage site specificity of the endopeptidase involved in the maturation of the large subunit of hydrogenase 3 from Escherichia coli (2000), Arch. Microbiol., 173, 110-116.
[Theodoratou 2000b] Theodoratou, E.; Paschos, A.; Magalon, A.; Fritsche, E.; Huber, R.; Bock, A. Nickel serves as a substrate recognition motif for the endopeptidase involved in hydrogenase maturation (2000), Eur. J. Biochem., 267, 1995-1999.
[Menon 1994] Menon, N.K.; Chatelus, C.Y.; Dervartanian, M.; Wendt, J.C.; Shanmugam, K.T.; Peck, H.D., Jr.; Przybyla, A.E. Cloning, sequencing, and mutational analysis of the hyb operon encoding Escherichia coli hydrogenase 2 (1994), J. Bacteriol., 176, 4416-4423.
[Fritsche 1999] Fritsche, E.; Paschos, A.; Beisel, H.G.; Bock, A.; Huber, R. Crystal structure of the hydrogenase maturating endopeptidase HYBD from Escherichia coli (1999), J. Mol. Biol., 288, 989-998 .